11 reactions in ModelSEED biochemistry, ordered through shared intermediates.

1. R05418 (rxn11653): NADH + O2 + H+ + 2,4,5-Trichlorophenoxyacetic acid => H2O + NAD + Glyoxalate + 2,4,5-Trichlorophenol. EC 1.14.13.-
2. 2,4,5-trichlorophenol monooxygenase (rxn20878): O2 + H+ + FADH2 + 2,4,5-Trichlorophenol => H2O + FAD + Cl- + 2,5-Dichlorohydroquinone. EC 1.14.14.-
3. RXN-12312.c (rxn22770): FADH2 + 2,5-Dichlorohydroquinone => FAD + 2 H+ + 2,5-DCHQ. dG'0 -20.2 +/- 2.1 kcal/mol (dGPredictor)
4. 2,5-dichloro-p-quinol monooxygenase (rxn20879): O2 + FADH2 + 2,5-DCHQ => H2O + FAD + 2 H+ + Cl- + 5-chlorohydroxyquinone. EC 1.14.14.-
5. RXN-12313.c (rxn22771): H+ + FADH2 + 5-chlorohydroxyquinone => FAD + 5-Chloro-1,2,4-trihydroxybenzene
6. 5-Chloro-1,2,4-trihydroxybenzene chloride-lyase (rxn06908): 5-Chloro-1,2,4-trihydroxybenzene => 2 H+ + Cl- + Hydroxybenzoquinone. EC 4.5.1.-
7. 1,2,4-trihydroxybenzene:NAD oxidoreductase (rxn03699): NADH + 2 H+ + Hydroxybenzoquinone <=> NAD + Hydroxyquinol. EC 1.6.5.7
8. Benzene-1,2,4-triol:oxygen 1,2-oxidoreductase (decyclizing) (rxn02745): O2 + Hydroxyquinol => 2 H+ + Maleylacetate. EC 1.13.11.37
9. 3-oxoadipate:NAD+ oxidoreductase (rxn02141): NADH + H+ + Maleylacetate => NAD + 3-Oxoadipate. EC 1.3.1.32; dG'0 -15.5 +/- 0.4 kcal/mol (eQuilibrator)
10. maleylacetate reductase (rxn20159): 3-Oxoadipate + NAD-P-OR-NOP <=> H+ + Maleylacetate + NADH-P-OR-NOP. EC 1.3.1.32
11. 3-oxoadipate:NADP+ oxidoreductase (rxn02142): NADPH + H+ + Maleylacetate => NADP + 3-Oxoadipate. EC 1.3.1.32; dG'0 -15.5 +/- 0.4 kcal/mol (eQuilibrator)

These steps belong to the MetaCyc pathway 2,4,5-trichlorophenoxyacetate degradation.
Classes: Chloroaromatic Compound Degradation; Chlorinated Compound Degradation; Aromatic Compound Degradation; Degradation/Utilization/Assimilation